Category: Lymphocyte Rich Classical Hodgkin Lymphoma
Organism: Homo sapiens
Source: DisGeNet, disease

Members (11):
CFLAR, CSF3, GATA3, GSTP1, IFNA2, MTHFD2, NFKBIA, PTPN1, REL, TNFRSF8, UGT1A1